Pathway figure: Upstream regulator network predicted by Ingenuity Pathway Analysis (IPA)
Paper: Multi-Omics Feature Selection to Identify Biomarkers for Hepatocellular Carcinoma. Rency S. Varghese, et al. Metabolites. 2025 Sep;15(9). PMC12471784, F4
Automatic matches of the figure's words to Homo sapiens gene names (unchecked): PLG, CP, ALB, APOB, TTR, AGT, APOM, HABP2, HPX, MMP2, TF, SERPINA1, THBS1, CPB2, ANPEP, LBP, VTN, SERPINA10, KNG1, IGFBP3, C3, CEBPB, ENPEP, ADH1B, CD55, C2, HNF1A, FN1, ADIPOQ, MRC1, CD14, C1S, TFRC, DPP4, ARG1, APCS, HGFAC, AHSG, APOC3, MBL2, KRT18, GGH, CDH5, F11, ITIH4, APOA2, AMBP, APOH, FGA, C4BPA, SERPING1, MPO, LTF, MMRN1, CEBPA, EEF1A2, SERPINF1, GAPDH, A2M, JCHAIN, ICAM1

Caption: Upstream regulator network predicted by Ingenuity Pathway Analysis (IPA). The top three regulators are represented as nodes CEBPB (a), HNF1A (b), and CEBPA (c), with their activation state indicated by node color (blue = predicted inhibition, white = no prediction). Target molecules are shown as downstream nodes, and edges represent activation (orange lines) or inhibition (blue lines) relationships
